An enzyme class
Reactions measured:
- L-Glutamate <-> CO2 + 4-Aminobutanoate
- L-Aspartate <-> CO2 + beta-Alanine
- L-Cysteate <-> CO2 + Taurine
- 3-Sulfino-L-alanine <-> CO2 + Hypotaurine

EC 4.1.1.15, glutamate decarboxylase (SABIO-RK enzyme)
Other names: L-glutamate 1-carboxy-lyase (4-aminobutanoate-forming); L-glutamic acid decarboxylase; L-glutamic decarboxylase; cysteic acid decarboxylase; L-glutamate alpha-decarboxylase; aspartate 1-decarboxylase; aspartic alpha-decarboxylase; L-aspartate-alpha-decarboxylase; gamma-glutamate decarboxylase; L-glutamate 1-carboxy-lyase
Class: Lyases > Carbon-carbon lyases > carboxy-lyases